MNXR122891: reaction in the MetaNetX namespace

Reaction: 7-(5-amino-3,6-dioxocyclohexa-1,4-dien-1-yl)-7-hydroxy-2,6-dimethyl-3,5-dioxoheptanoyl-[rifamycin PKS] + malonyl-CoA + 6 (S)-methylmalonyl-CoA + 13 H(+) + 6 NADPH = an undecaketide-[rifamycin-PKS] + 7 CO2 + 6 NADP(+) + 7 CoA + 3 H2O
Mass and charge balanced.

The same reaction in each source database:
- MetaCyc RXN-9602: 7-(5-amino-3,6-dioxocyclohexa-1,4-dien-1-yl)-7-hydroxy-2,6-dimethyl-3,5-dioxoheptanoyl-[rifamycin PKS] + 6 (S)-methylmalonyl-CoA + malonyl-CoA + 6 NADPH + 13 H+ => an undecaketide-[rifamycin-PKS] + 7 coenzyme A + 6 NADP+ + 7 CO2 + 3 H2O
